efonidipine
Rattus norvegicus, Comparative Toxicogenomics Database, MeSH C066425

Effects on cell and tissue processes:
- efonidipine results in decreased monoatomic ion transport, in Myocytes, Smooth Muscle (PMID 20125181)
